1-Methyl-3-isobutylxanthine (part 24 of 34)
Homo sapiens, Comparative Toxicogenomics Database, MeSH D015056

- [INS protein co-treated with Dexamethasone co-treated with 1-Methyl-3-isobutylxanthine co-treated with Indomethacin co-treated with bisphenol F] results in increased expression of MAPKAPK2 mRNA (PMID 28628672)
- [INS protein co-treated with Dexamethasone co-treated with 1-Methyl-3-isobutylxanthine co-treated with Indomethacin co-treated with bisphenol F] results in increased expression of MARCHF2 mRNA (PMID 28628672)
- [INS protein co-treated with Dexamethasone co-treated with 1-Methyl-3-isobutylxanthine co-treated with Indomethacin co-treated with bisphenol F] results in increased expression of MARCHF6 mRNA (PMID 28628672)
- [INS protein co-treated with Dexamethasone co-treated with 1-Methyl-3-isobutylxanthine co-treated with Indomethacin co-treated with bisphenol F] results in increased expression of MARCKSL1 mRNA (PMID 28628672)
- [INS protein co-treated with Dexamethasone co-treated with 1-Methyl-3-isobutylxanthine co-treated with Indomethacin co-treated with bisphenol F] results in increased expression of MBD2 mRNA (PMID 28628672)
- [INS protein co-treated with Dexamethasone co-treated with 1-Methyl-3-isobutylxanthine co-treated with Indomethacin co-treated with bisphenol F] results in increased expression of MBOAT7 mRNA (PMID 28628672)
- [INS protein co-treated with Dexamethasone co-treated with 1-Methyl-3-isobutylxanthine co-treated with Indomethacin co-treated with bisphenol F] results in increased expression of MBTPS1 mRNA (PMID 28628672)
- [INS protein co-treated with Dexamethasone co-treated with 1-Methyl-3-isobutylxanthine co-treated with Indomethacin co-treated with bisphenol F] results in increased expression of MCRS1 mRNA (PMID 28628672)
- [INS protein co-treated with Dexamethasone co-treated with 1-Methyl-3-isobutylxanthine co-treated with Indomethacin co-treated with bisphenol F] results in increased expression of MEA1 mRNA (PMID 28628672)
- [INS protein co-treated with Dexamethasone co-treated with 1-Methyl-3-isobutylxanthine co-treated with Indomethacin co-treated with bisphenol F] results in increased expression of MED18 mRNA (PMID 28628672)
- [INS protein co-treated with Dexamethasone co-treated with 1-Methyl-3-isobutylxanthine co-treated with Indomethacin co-treated with bisphenol F] results in increased expression of MED20 mRNA (PMID 28628672)
- [INS protein co-treated with Dexamethasone co-treated with 1-Methyl-3-isobutylxanthine co-treated with Indomethacin co-treated with bisphenol F] results in increased expression of MED4 mRNA (PMID 28628672)
- [INS protein co-treated with Dexamethasone co-treated with 1-Methyl-3-isobutylxanthine co-treated with Indomethacin co-treated with bisphenol F] results in increased expression of MED7 mRNA (PMID 28628672)
- [INS protein co-treated with Dexamethasone co-treated with 1-Methyl-3-isobutylxanthine co-treated with Indomethacin co-treated with bisphenol F] results in increased expression of MEIS1 mRNA (PMID 28628672)
- [INS protein co-treated with Dexamethasone co-treated with 1-Methyl-3-isobutylxanthine co-treated with Indomethacin co-treated with bisphenol F] results in increased expression of MFAP4 mRNA (PMID 28628672)
- [INS protein co-treated with Dexamethasone co-treated with 1-Methyl-3-isobutylxanthine co-treated with Indomethacin co-treated with bisphenol F] results in increased expression of MFGE8 mRNA (PMID 28628672)
- [INS protein co-treated with Dexamethasone co-treated with 1-Methyl-3-isobutylxanthine co-treated with Indomethacin co-treated with bisphenol F] results in increased expression of MGAT1 mRNA (PMID 28628672)
- [INS protein co-treated with Dexamethasone co-treated with 1-Methyl-3-isobutylxanthine co-treated with Indomethacin co-treated with bisphenol F] results in increased expression of MGAT2 mRNA (PMID 28628672)
- [INS protein co-treated with Dexamethasone co-treated with 1-Methyl-3-isobutylxanthine co-treated with Indomethacin co-treated with bisphenol F] results in increased expression of MIEN1 mRNA (PMID 28628672)
- [INS protein co-treated with Dexamethasone co-treated with 1-Methyl-3-isobutylxanthine co-treated with Indomethacin co-treated with bisphenol F] results in increased expression of MIX23 mRNA (PMID 28628672)
- [INS protein co-treated with Dexamethasone co-treated with 1-Methyl-3-isobutylxanthine co-treated with Indomethacin co-treated with bisphenol F] results in increased expression of MLEC mRNA (PMID 28628672)
- [INS protein co-treated with Dexamethasone co-treated with 1-Methyl-3-isobutylxanthine co-treated with Indomethacin co-treated with bisphenol F] results in increased expression of MLF2 mRNA (PMID 28628672)
- [INS protein co-treated with Dexamethasone co-treated with 1-Methyl-3-isobutylxanthine co-treated with Indomethacin co-treated with bisphenol F] results in increased expression of MMGT1 mRNA (PMID 28628672)
- [INS protein co-treated with Dexamethasone co-treated with 1-Methyl-3-isobutylxanthine co-treated with Indomethacin co-treated with bisphenol F] results in increased expression of MMP11 mRNA (PMID 28628672)
- [INS protein co-treated with Dexamethasone co-treated with 1-Methyl-3-isobutylxanthine co-treated with Indomethacin co-treated with bisphenol F] results in increased expression of MOB3A mRNA (PMID 28628672)
- [INS protein co-treated with Dexamethasone co-treated with 1-Methyl-3-isobutylxanthine co-treated with Indomethacin co-treated with bisphenol F] results in increased expression of MORN1 mRNA (PMID 28628672)
- [INS protein co-treated with Dexamethasone co-treated with 1-Methyl-3-isobutylxanthine co-treated with Indomethacin co-treated with bisphenol F] results in increased expression of MPIG6B mRNA (PMID 28628672)
- [INS protein co-treated with Dexamethasone co-treated with 1-Methyl-3-isobutylxanthine co-treated with Indomethacin co-treated with bisphenol F] results in increased expression of MPZL1 mRNA (PMID 28628672)
- [INS protein co-treated with Dexamethasone co-treated with 1-Methyl-3-isobutylxanthine co-treated with Indomethacin co-treated with bisphenol F] results in increased expression of MROH1 mRNA (PMID 28628672)
- [INS protein co-treated with Dexamethasone co-treated with 1-Methyl-3-isobutylxanthine co-treated with Indomethacin co-treated with bisphenol F] results in increased expression of MRPL19 mRNA (PMID 28628672)
- [INS protein co-treated with Dexamethasone co-treated with 1-Methyl-3-isobutylxanthine co-treated with Indomethacin co-treated with bisphenol F] results in increased expression of MRPL22 mRNA (PMID 28628672)
- [INS protein co-treated with Dexamethasone co-treated with 1-Methyl-3-isobutylxanthine co-treated with Indomethacin co-treated with bisphenol F] results in increased expression of MRPL33 mRNA (PMID 28628672)
- [INS protein co-treated with Dexamethasone co-treated with 1-Methyl-3-isobutylxanthine co-treated with Indomethacin co-treated with bisphenol F] results in increased expression of MRPL48 mRNA (PMID 28628672)
- [INS protein co-treated with Dexamethasone co-treated with 1-Methyl-3-isobutylxanthine co-treated with Indomethacin co-treated with bisphenol F] results in increased expression of MRPL51 mRNA (PMID 28628672)
- [INS protein co-treated with Dexamethasone co-treated with 1-Methyl-3-isobutylxanthine co-treated with Indomethacin co-treated with bisphenol F] results in increased expression of MRPS14 mRNA (PMID 28628672)
- [INS protein co-treated with Dexamethasone co-treated with 1-Methyl-3-isobutylxanthine co-treated with Indomethacin co-treated with bisphenol F] results in increased expression of MRPS17 mRNA (PMID 28628672)
- [INS protein co-treated with Dexamethasone co-treated with 1-Methyl-3-isobutylxanthine co-treated with Indomethacin co-treated with bisphenol F] results in increased expression of MRPS18B mRNA (PMID 28628672)
- [INS protein co-treated with Dexamethasone co-treated with 1-Methyl-3-isobutylxanthine co-treated with Indomethacin co-treated with bisphenol F] results in increased expression of MRPS22 mRNA (PMID 28628672)
- [INS protein co-treated with Dexamethasone co-treated with 1-Methyl-3-isobutylxanthine co-treated with Indomethacin co-treated with bisphenol F] results in increased expression of MRPS28 mRNA (PMID 28628672)
- [INS protein co-treated with Dexamethasone co-treated with 1-Methyl-3-isobutylxanthine co-treated with Indomethacin co-treated with bisphenol F] results in increased expression of MSANTD4 mRNA (PMID 28628672)
- [INS protein co-treated with Dexamethasone co-treated with 1-Methyl-3-isobutylxanthine co-treated with Indomethacin co-treated with bisphenol F] results in increased expression of MSRB2 mRNA (PMID 28628672)
- [INS protein co-treated with Dexamethasone co-treated with 1-Methyl-3-isobutylxanthine co-treated with Indomethacin co-treated with bisphenol F] results in increased expression of MTA2 mRNA (PMID 28628672)
- [INS protein co-treated with Dexamethasone co-treated with 1-Methyl-3-isobutylxanthine co-treated with Indomethacin co-treated with bisphenol F] results in increased expression of MTARC2 mRNA (PMID 28628672)
- [INS protein co-treated with Dexamethasone co-treated with 1-Methyl-3-isobutylxanthine co-treated with Indomethacin co-treated with bisphenol F] results in increased expression of MTMR12 mRNA (PMID 28628672)
- [INS protein co-treated with Dexamethasone co-treated with 1-Methyl-3-isobutylxanthine co-treated with Indomethacin co-treated with bisphenol F] results in increased expression of MTREX mRNA (PMID 28628672)
- [INS protein co-treated with Dexamethasone co-treated with 1-Methyl-3-isobutylxanthine co-treated with Indomethacin co-treated with bisphenol F] results in increased expression of MTURN mRNA (PMID 28628672)
- [INS protein co-treated with Dexamethasone co-treated with 1-Methyl-3-isobutylxanthine co-treated with Indomethacin co-treated with bisphenol F] results in increased expression of MUL1 mRNA (PMID 28628672)
- [INS protein co-treated with Dexamethasone co-treated with 1-Methyl-3-isobutylxanthine co-treated with Indomethacin co-treated with bisphenol F] results in increased expression of MXRA5 mRNA (PMID 28628672)
- [INS protein co-treated with Dexamethasone co-treated with 1-Methyl-3-isobutylxanthine co-treated with Indomethacin co-treated with bisphenol F] results in increased expression of MXRA8 mRNA (PMID 28628672)
- [INS protein co-treated with Dexamethasone co-treated with 1-Methyl-3-isobutylxanthine co-treated with Indomethacin co-treated with bisphenol F] results in increased expression of MYEOV2 mRNA (PMID 28628672)
- [INS protein co-treated with Dexamethasone co-treated with 1-Methyl-3-isobutylxanthine co-treated with Indomethacin co-treated with bisphenol F] results in increased expression of MYO1D mRNA (PMID 28628672)
- [INS protein co-treated with Dexamethasone co-treated with 1-Methyl-3-isobutylxanthine co-treated with Indomethacin co-treated with bisphenol F] results in increased expression of NAB1 mRNA (PMID 28628672)
- [INS protein co-treated with Dexamethasone co-treated with 1-Methyl-3-isobutylxanthine co-treated with Indomethacin co-treated with bisphenol F] results in increased expression of NACC2 mRNA (PMID 28628672)
- [INS protein co-treated with Dexamethasone co-treated with 1-Methyl-3-isobutylxanthine co-treated with Indomethacin co-treated with bisphenol F] results in increased expression of NAP1L4 mRNA (PMID 28628672)
- [INS protein co-treated with Dexamethasone co-treated with 1-Methyl-3-isobutylxanthine co-treated with Indomethacin co-treated with bisphenol F] results in increased expression of NAPG mRNA (PMID 28628672)
- [INS protein co-treated with Dexamethasone co-treated with 1-Methyl-3-isobutylxanthine co-treated with Indomethacin co-treated with bisphenol F] results in increased expression of NCSTN mRNA (PMID 28628672)
- [INS protein co-treated with Dexamethasone co-treated with 1-Methyl-3-isobutylxanthine co-treated with Indomethacin co-treated with bisphenol F] results in increased expression of ND2 mRNA (PMID 28628672)
- [INS protein co-treated with Dexamethasone co-treated with 1-Methyl-3-isobutylxanthine co-treated with Indomethacin co-treated with bisphenol F] results in increased expression of ND5 mRNA (PMID 28628672)
- [INS protein co-treated with Dexamethasone co-treated with 1-Methyl-3-isobutylxanthine co-treated with Indomethacin co-treated with bisphenol F] results in increased expression of NDN mRNA (PMID 28628672)
- [INS protein co-treated with Dexamethasone co-treated with 1-Methyl-3-isobutylxanthine co-treated with Indomethacin co-treated with bisphenol F] results in increased expression of NDUFA3 mRNA (PMID 28628672)
- [INS protein co-treated with Dexamethasone co-treated with 1-Methyl-3-isobutylxanthine co-treated with Indomethacin co-treated with bisphenol F] results in increased expression of NDUFAF8 mRNA (PMID 28628672)
- [INS protein co-treated with Dexamethasone co-treated with 1-Methyl-3-isobutylxanthine co-treated with Indomethacin co-treated with bisphenol F] results in increased expression of NDUFB1 mRNA (PMID 28628672)
- [INS protein co-treated with Dexamethasone co-treated with 1-Methyl-3-isobutylxanthine co-treated with Indomethacin co-treated with bisphenol F] results in increased expression of NDUFB2 mRNA (PMID 28628672)
- [INS protein co-treated with Dexamethasone co-treated with 1-Methyl-3-isobutylxanthine co-treated with Indomethacin co-treated with bisphenol F] results in increased expression of NDUFC2 mRNA (PMID 28628672)
- [INS protein co-treated with Dexamethasone co-treated with 1-Methyl-3-isobutylxanthine co-treated with Indomethacin co-treated with bisphenol F] results in increased expression of NDUFS6 mRNA (PMID 28628672)
- [INS protein co-treated with Dexamethasone co-treated with 1-Methyl-3-isobutylxanthine co-treated with Indomethacin co-treated with bisphenol F] results in increased expression of NEDD8 mRNA (PMID 28628672)
- [INS protein co-treated with Dexamethasone co-treated with 1-Methyl-3-isobutylxanthine co-treated with Indomethacin co-treated with bisphenol F] results in increased expression of NFIA mRNA (PMID 28628672)
- [INS protein co-treated with Dexamethasone co-treated with 1-Methyl-3-isobutylxanthine co-treated with Indomethacin co-treated with bisphenol F] results in increased expression of NFKBIA mRNA (PMID 28628672)
- [INS protein co-treated with Dexamethasone co-treated with 1-Methyl-3-isobutylxanthine co-treated with Indomethacin co-treated with bisphenol F] results in increased expression of NFKBIB mRNA (PMID 28628672)
- [INS protein co-treated with Dexamethasone co-treated with 1-Methyl-3-isobutylxanthine co-treated with Indomethacin co-treated with bisphenol F] results in increased expression of NME3 mRNA (PMID 28628672)
- [INS protein co-treated with Dexamethasone co-treated with 1-Methyl-3-isobutylxanthine co-treated with Indomethacin co-treated with bisphenol F] results in increased expression of NOC2L mRNA (PMID 28628672)
- [INS protein co-treated with Dexamethasone co-treated with 1-Methyl-3-isobutylxanthine co-treated with Indomethacin co-treated with bisphenol F] results in increased expression of NONO mRNA (PMID 28628672)
- [INS protein co-treated with Dexamethasone co-treated with 1-Methyl-3-isobutylxanthine co-treated with Indomethacin co-treated with bisphenol F] results in increased expression of NPEPPS mRNA (PMID 28628672)
- [INS protein co-treated with Dexamethasone co-treated with 1-Methyl-3-isobutylxanthine co-treated with Indomethacin co-treated with bisphenol F] results in increased expression of NPR2 mRNA (PMID 28628672)
- [INS protein co-treated with Dexamethasone co-treated with 1-Methyl-3-isobutylxanthine co-treated with Indomethacin co-treated with bisphenol F] results in increased expression of NPTN mRNA (PMID 28628672)
- [INS protein co-treated with Dexamethasone co-treated with 1-Methyl-3-isobutylxanthine co-treated with Indomethacin co-treated with bisphenol F] results in increased expression of NPY4R mRNA (PMID 28628672)
- [INS protein co-treated with Dexamethasone co-treated with 1-Methyl-3-isobutylxanthine co-treated with Indomethacin co-treated with bisphenol F] results in increased expression of NRSN2 mRNA (PMID 28628672)
- [INS protein co-treated with Dexamethasone co-treated with 1-Methyl-3-isobutylxanthine co-treated with Indomethacin co-treated with bisphenol F] results in increased expression of NSD3 mRNA (PMID 28628672)
- [INS protein co-treated with Dexamethasone co-treated with 1-Methyl-3-isobutylxanthine co-treated with Indomethacin co-treated with bisphenol F] results in increased expression of NTHL1 mRNA (PMID 28628672)
- [INS protein co-treated with Dexamethasone co-treated with 1-Methyl-3-isobutylxanthine co-treated with Indomethacin co-treated with bisphenol F] results in increased expression of NTN1 mRNA (PMID 28628672)
- [INS protein co-treated with Dexamethasone co-treated with 1-Methyl-3-isobutylxanthine co-treated with Indomethacin co-treated with bisphenol F] results in increased expression of NTRK2 mRNA (PMID 28628672)
- [INS protein co-treated with Dexamethasone co-treated with 1-Methyl-3-isobutylxanthine co-treated with Indomethacin co-treated with bisphenol F] results in increased expression of NUDT3 mRNA (PMID 28628672)
- [INS protein co-treated with Dexamethasone co-treated with 1-Methyl-3-isobutylxanthine co-treated with Indomethacin co-treated with bisphenol F] results in increased expression of NUDT4 mRNA (PMID 28628672)
- [INS protein co-treated with Dexamethasone co-treated with 1-Methyl-3-isobutylxanthine co-treated with Indomethacin co-treated with bisphenol F] results in increased expression of NUP50 mRNA (PMID 28628672)
- [INS protein co-treated with Dexamethasone co-treated with 1-Methyl-3-isobutylxanthine co-treated with Indomethacin co-treated with bisphenol F] results in increased expression of NUP98 mRNA (PMID 28628672)
- [INS protein co-treated with Dexamethasone co-treated with 1-Methyl-3-isobutylxanthine co-treated with Indomethacin co-treated with bisphenol F] results in increased expression of OIP5-AS1 mRNA (PMID 28628672)
- [INS protein co-treated with Dexamethasone co-treated with 1-Methyl-3-isobutylxanthine co-treated with Indomethacin co-treated with bisphenol F] results in increased expression of OLFML1 mRNA (PMID 28628672)
- [INS protein co-treated with Dexamethasone co-treated with 1-Methyl-3-isobutylxanthine co-treated with Indomethacin co-treated with bisphenol F] results in increased expression of OLFML3 mRNA (PMID 28628672)
- [INS protein co-treated with Dexamethasone co-treated with 1-Methyl-3-isobutylxanthine co-treated with Indomethacin co-treated with bisphenol F] results in increased expression of OR7E13P mRNA (PMID 28628672)
- [INS protein co-treated with Dexamethasone co-treated with 1-Methyl-3-isobutylxanthine co-treated with Indomethacin co-treated with bisphenol F] results in increased expression of ORAI1 mRNA (PMID 28628672)
- [INS protein co-treated with Dexamethasone co-treated with 1-Methyl-3-isobutylxanthine co-treated with Indomethacin co-treated with bisphenol F] results in increased expression of OSER1 mRNA (PMID 28628672)
- [INS protein co-treated with Dexamethasone co-treated with 1-Methyl-3-isobutylxanthine co-treated with Indomethacin co-treated with bisphenol F] results in increased expression of OST4 mRNA (PMID 28628672)
- [INS protein co-treated with Dexamethasone co-treated with 1-Methyl-3-isobutylxanthine co-treated with Indomethacin co-treated with bisphenol F] results in increased expression of OTUB2 mRNA (PMID 28628672)
- [INS protein co-treated with Dexamethasone co-treated with 1-Methyl-3-isobutylxanthine co-treated with Indomethacin co-treated with bisphenol F] results in increased expression of PAIP2B mRNA (PMID 28628672)
- [INS protein co-treated with Dexamethasone co-treated with 1-Methyl-3-isobutylxanthine co-treated with Indomethacin co-treated with bisphenol F] results in increased expression of PALD1 mRNA (PMID 28628672)
- [INS protein co-treated with Dexamethasone co-treated with 1-Methyl-3-isobutylxanthine co-treated with Indomethacin co-treated with bisphenol F] results in increased expression of PAPOLG mRNA (PMID 28628672)
- [INS protein co-treated with Dexamethasone co-treated with 1-Methyl-3-isobutylxanthine co-treated with Indomethacin co-treated with bisphenol F] results in increased expression of PARN mRNA (PMID 28628672)
- [INS protein co-treated with Dexamethasone co-treated with 1-Methyl-3-isobutylxanthine co-treated with Indomethacin co-treated with bisphenol F] results in increased expression of PAX7 mRNA (PMID 28628672)
- [INS protein co-treated with Dexamethasone co-treated with 1-Methyl-3-isobutylxanthine co-treated with Indomethacin co-treated with bisphenol F] results in increased expression of PAXX mRNA (PMID 28628672)
- [INS protein co-treated with Dexamethasone co-treated with 1-Methyl-3-isobutylxanthine co-treated with Indomethacin co-treated with bisphenol F] results in increased expression of PBX3 mRNA (PMID 28628672)
- [INS protein co-treated with Dexamethasone co-treated with 1-Methyl-3-isobutylxanthine co-treated with Indomethacin co-treated with bisphenol F] results in increased expression of PDCL mRNA (PMID 28628672)
- [INS protein co-treated with Dexamethasone co-treated with 1-Methyl-3-isobutylxanthine co-treated with Indomethacin co-treated with bisphenol F] results in increased expression of PDGFA mRNA (PMID 28628672)
- [INS protein co-treated with Dexamethasone co-treated with 1-Methyl-3-isobutylxanthine co-treated with Indomethacin co-treated with bisphenol F] results in increased expression of PDGFRA mRNA (PMID 28628672)
- [INS protein co-treated with Dexamethasone co-treated with 1-Methyl-3-isobutylxanthine co-treated with Indomethacin co-treated with bisphenol F] results in increased expression of PDIA4 mRNA (PMID 28628672)
- [INS protein co-treated with Dexamethasone co-treated with 1-Methyl-3-isobutylxanthine co-treated with Indomethacin co-treated with bisphenol F] results in increased expression of PDLIM1 mRNA (PMID 28628672)
- [INS protein co-treated with Dexamethasone co-treated with 1-Methyl-3-isobutylxanthine co-treated with Indomethacin co-treated with bisphenol F] results in increased expression of PDPN mRNA (PMID 28628672)
- [INS protein co-treated with Dexamethasone co-treated with 1-Methyl-3-isobutylxanthine co-treated with Indomethacin co-treated with bisphenol F] results in increased expression of PEA15 mRNA (PMID 28628672)
- [INS protein co-treated with Dexamethasone co-treated with 1-Methyl-3-isobutylxanthine co-treated with Indomethacin co-treated with bisphenol F] results in increased expression of PEX13 mRNA (PMID 28628672)
- [INS protein co-treated with Dexamethasone co-treated with 1-Methyl-3-isobutylxanthine co-treated with Indomethacin co-treated with bisphenol F] results in increased expression of PFDN2 mRNA (PMID 28628672)
- [INS protein co-treated with Dexamethasone co-treated with 1-Methyl-3-isobutylxanthine co-treated with Indomethacin co-treated with bisphenol F] results in increased expression of PHF11 mRNA (PMID 28628672)
- [INS protein co-treated with Dexamethasone co-treated with 1-Methyl-3-isobutylxanthine co-treated with Indomethacin co-treated with bisphenol F] results in increased expression of PHF1 mRNA (PMID 28628672)
- [INS protein co-treated with Dexamethasone co-treated with 1-Methyl-3-isobutylxanthine co-treated with Indomethacin co-treated with bisphenol F] results in increased expression of PIGG mRNA (PMID 28628672)
- [INS protein co-treated with Dexamethasone co-treated with 1-Methyl-3-isobutylxanthine co-treated with Indomethacin co-treated with bisphenol F] results in increased expression of PIGQ mRNA (PMID 28628672)
- [INS protein co-treated with Dexamethasone co-treated with 1-Methyl-3-isobutylxanthine co-treated with Indomethacin co-treated with bisphenol F] results in increased expression of PIK3C3 mRNA (PMID 28628672)
- [INS protein co-treated with Dexamethasone co-treated with 1-Methyl-3-isobutylxanthine co-treated with Indomethacin co-treated with bisphenol F] results in increased expression of PIR mRNA (PMID 28628672)
- [INS protein co-treated with Dexamethasone co-treated with 1-Methyl-3-isobutylxanthine co-treated with Indomethacin co-treated with bisphenol F] results in increased expression of PKM mRNA (PMID 28628672)
- [INS protein co-treated with Dexamethasone co-treated with 1-Methyl-3-isobutylxanthine co-treated with Indomethacin co-treated with bisphenol F] results in increased expression of PLAAT3 mRNA (PMID 28628672)
- [INS protein co-treated with Dexamethasone co-treated with 1-Methyl-3-isobutylxanthine co-treated with Indomethacin co-treated with bisphenol F] results in increased expression of PLAAT4 mRNA (PMID 28628672)
- [INS protein co-treated with Dexamethasone co-treated with 1-Methyl-3-isobutylxanthine co-treated with Indomethacin co-treated with bisphenol F] results in increased expression of PLAU mRNA (PMID 28628672)
- [INS protein co-treated with Dexamethasone co-treated with 1-Methyl-3-isobutylxanthine co-treated with Indomethacin co-treated with bisphenol F] results in increased expression of PLBD2 mRNA (PMID 28628672)
- [INS protein co-treated with Dexamethasone co-treated with 1-Methyl-3-isobutylxanthine co-treated with Indomethacin co-treated with bisphenol F] results in increased expression of PLD3 mRNA (PMID 28628672)
- [INS protein co-treated with Dexamethasone co-treated with 1-Methyl-3-isobutylxanthine co-treated with Indomethacin co-treated with bisphenol F] results in increased expression of PLEKHA5 mRNA (PMID 28628672)
- [INS protein co-treated with Dexamethasone co-treated with 1-Methyl-3-isobutylxanthine co-treated with Indomethacin co-treated with bisphenol F] results in increased expression of PLEKHF1 mRNA (PMID 28628672)
- [INS protein co-treated with Dexamethasone co-treated with 1-Methyl-3-isobutylxanthine co-treated with Indomethacin co-treated with bisphenol F] results in increased expression of PLPPR2 mRNA (PMID 28628672)
- [INS protein co-treated with Dexamethasone co-treated with 1-Methyl-3-isobutylxanthine co-treated with Indomethacin co-treated with bisphenol F] results in increased expression of PNRC2 mRNA (PMID 28628672)
- [INS protein co-treated with Dexamethasone co-treated with 1-Methyl-3-isobutylxanthine co-treated with Indomethacin co-treated with bisphenol F] results in increased expression of POGLUT1 mRNA (PMID 28628672)
- [INS protein co-treated with Dexamethasone co-treated with 1-Methyl-3-isobutylxanthine co-treated with Indomethacin co-treated with bisphenol F] results in increased expression of POGLUT2 mRNA (PMID 28628672)
- [INS protein co-treated with Dexamethasone co-treated with 1-Methyl-3-isobutylxanthine co-treated with Indomethacin co-treated with bisphenol F] results in increased expression of POGZ mRNA (PMID 28628672)
- [INS protein co-treated with Dexamethasone co-treated with 1-Methyl-3-isobutylxanthine co-treated with Indomethacin co-treated with bisphenol F] results in increased expression of POLA1 mRNA (PMID 28628672)
- [INS protein co-treated with Dexamethasone co-treated with 1-Methyl-3-isobutylxanthine co-treated with Indomethacin co-treated with bisphenol F] results in increased expression of POLD3 mRNA (PMID 28628672)
- [INS protein co-treated with Dexamethasone co-treated with 1-Methyl-3-isobutylxanthine co-treated with Indomethacin co-treated with bisphenol F] results in increased expression of POLR2I mRNA (PMID 28628672)
- [INS protein co-treated with Dexamethasone co-treated with 1-Methyl-3-isobutylxanthine co-treated with Indomethacin co-treated with bisphenol F] results in increased expression of POLR2J2 mRNA (PMID 28628672)
- [INS protein co-treated with Dexamethasone co-treated with 1-Methyl-3-isobutylxanthine co-treated with Indomethacin co-treated with bisphenol F] results in increased expression of POLR3GL mRNA (PMID 28628672)
- [INS protein co-treated with Dexamethasone co-treated with 1-Methyl-3-isobutylxanthine co-treated with Indomethacin co-treated with bisphenol F] results in increased expression of POMGNT2 mRNA (PMID 28628672)
- [INS protein co-treated with Dexamethasone co-treated with 1-Methyl-3-isobutylxanthine co-treated with Indomethacin co-treated with bisphenol F] results in increased expression of PPIC mRNA (PMID 28628672)
- [INS protein co-treated with Dexamethasone co-treated with 1-Methyl-3-isobutylxanthine co-treated with Indomethacin co-treated with bisphenol F] results in increased expression of PPM1D mRNA (PMID 28628672)
- [INS protein co-treated with Dexamethasone co-treated with 1-Methyl-3-isobutylxanthine co-treated with Indomethacin co-treated with bisphenol F] results in increased expression of PPM1M mRNA (PMID 28628672)
- [INS protein co-treated with Dexamethasone co-treated with 1-Methyl-3-isobutylxanthine co-treated with Indomethacin co-treated with bisphenol F] results in increased expression of PPP1R14B mRNA (PMID 28628672)
- [INS protein co-treated with Dexamethasone co-treated with 1-Methyl-3-isobutylxanthine co-treated with Indomethacin co-treated with bisphenol F] results in increased expression of PPP1R18 mRNA (PMID 28628672)
- [INS protein co-treated with Dexamethasone co-treated with 1-Methyl-3-isobutylxanthine co-treated with Indomethacin co-treated with bisphenol F] results in increased expression of PPP1R2 mRNA (PMID 28628672)
- [INS protein co-treated with Dexamethasone co-treated with 1-Methyl-3-isobutylxanthine co-treated with Indomethacin co-treated with bisphenol F] results in increased expression of PRDM11 mRNA (PMID 28628672)
- [INS protein co-treated with Dexamethasone co-treated with 1-Methyl-3-isobutylxanthine co-treated with Indomethacin co-treated with bisphenol F] results in increased expression of PRICKLE2 mRNA (PMID 28628672)
- [INS protein co-treated with Dexamethasone co-treated with 1-Methyl-3-isobutylxanthine co-treated with Indomethacin co-treated with bisphenol F] results in increased expression of PRIM2 mRNA (PMID 28628672)
